EC 1.1.1.79: glyoxylate reductase (NADP+) (BRENDA) (part 1 of 4)
Synonyms: aac4036, At3g25530, AtGLYR1, AtGLYR2, AtGR1, AtGR2, D-2-hydroxy-acid dehydrogenase, GhrA, glycerate dehydrogenase, glyoxylate reductase, glyoxylate reductase 1, glyoxylate reductase 2, glyoxylate reductase isoform 1, glyoxylate reductase/hydroxypyruvate reductase, glyoxylate/succinic semialdehyde reductase, GLYR1, GLYR2, GOR1, Gor1p, GR/HPR, GR1, GR2, GRHPR, GRHRP, HPR2, HPR3, More, NAD(P)H-dependent GR, NADPH/NADH-dependent glyoxylate/hydroxypyruvate reductases, PfuGRHPR, PhoGRHPR, PtGR, PyaGRHPR, TthGR1
KEGG pathways: Biosynthesis of secondary metabolites; Butanoate metabolism; Carbon fixation in photosynthetic organisms; Glycine, serine and threonine metabolism; Glycolysis / Gluconeogenesis; Glyoxylate and dicarboxylate metabolism; Methane metabolism; Microbial metabolism in diverse environments; Phenylalanine metabolism; Pyruvate metabolism; Tropane, piperidine and pyridine alkaloid biosynthesis
MetaCyc pathways: 3-hydroxypropanoate/4-hydroxybutanate cycle; 4-aminobutanoate degradation IV; 4-aminobutanoate degradation V; C4 photosynthetic carbon assimilation cycle, NADP-ME type; C4 photosynthetic carbon assimilation cycle, PEPCK type; D-xylose degradation IV; L-arabinose degradation IV; L-phenylalanine degradation IV (mammalian, via side chain); L-phenylalanine degradation VI (reductive Stickland reaction); L-serine biosynthesis II; crotonyl-CoA/ethylmalonyl-CoA/hydroxybutyryl-CoA cycle (engineered); formaldehyde assimilation I (serine pathway); methylglyoxal degradation VI; photorespiration I; photorespiration II; photorespiration III; succinate fermentation to butanoate; tropane alkaloids biosynthesis
BRENDA pathways: C4 and CAM-carbon fixation; CO2 fixation in Crenarchaeota; citric acid cycle; glutamate and glutamine metabolism; glycolate and glyoxylate degradation; photosynthesis; serine metabolism

Protein in Arabidopsis thaliana: GLYR1 (Q9LSV0) (enzyme also displays 4-hydroxybutyrate dehydrogenase (EC1.1.1.61) activity but with less efficiency; L. Heynh) [Hoover 2007]; GLYR2 (F4I907), GLYR1 (Q9LSV0) (GLYR2 (F4I907): ecotype Columbia; GLYR2 (F4I907): putative uncharacterized protein At1g17650; ecotype Columbia; GLYR1 (Q9LSV0): enzyme also displays 4-hydroxybutyrate dehydrogenase (EC1.1.1.61) activity but with less efficiency; (L.) Heynh) [Simpson 2008]; L. Heynh ecotype Columbia, plants exposed to the stress factors drought, salinity, submergence, cold, or heat [Allan 2008]; studied in [Allan 2009]; GLYR1 (Q9LSV0) [Ching 2012, Cahn 2016, Cahn 2017]; A0A178WMD4, GLYR2 (F4I907), HPR2 (Q9CA90), GLYR1 (Q9LSV0) [Hoover 2013]; GLYR2 (F4I907), GLYR1 (Q9LSV0) [Zarei 2017]
Reaction and mechanism in Arabidopsis thaliana: glycolate + NADP+ = glyoxylate + NADPH + H+ (ordered Bi Bi mechanism, complexation of NADPH to the enzyme before glyoxylate or succinic semialdehyde, and release of NADP+ before glycolate or 4-hydroxybutyrate) [Hoover 2007]; glycolate + NADP+ = glyoxylate + NADPH + H+ (the enzyme performs an acid/base catalytic mechanism involving Lys170 as the general acid and a conserved active-site water molecule) [Hoover 2013]
Natural substrates and products in Arabidopsis thaliana: glyoxylate + NADPH + H+ => glycolate + NADP+ (detoxification of glyoxylate during stress) [Simpson 2008]; succinic semialdehyde + NADPH + H+ <=> 4-hydroxybutyrate + NADP+ (detoxification of succinic semialdehyde during stress) [Simpson 2008]; glyoxylate + NADPH + H+ -> glycolate + NADP+ [Allan 2008, Cahn 2017, Zarei 2017]; involved in stress response, enhanced transcript levels of GR1 at salinity, drought, submergence, and heat and GR2 at cold and heat [Allan 2008]; succinic semialdehyde + NADPH + H+ => 4-hydroxybutyrate + NADP+ (at least under oxygen deficient and high light conditions) [Allan 2008]; glycolate + NAD+ <=> glyoxylate + NADH + H+ [Ching 2012]; glycolate + NADP+ <=> glyoxylate + NADPH + H+ [Ching 2012, Hoover 2013]; HPR3 prefers NADPH over NADH and converts glyoxylate to glycolate, the purified recombinant HPR3 shows similar activity with hydroxypyruvate and glyoxylate [Hoover 2013]; the recombinant AtGLYR1 prefers NADPH over NADH and converts glyoxylate to glycolate, AtGLYR1 has negligible hydroxypyruvate-dependent activity. Isozyme AtGLYR1 also converts succinic semialdehyde to gamma-hydroxybutyrate, albeit with much lower catalytic efficiency than for glyoxylate [Hoover 2013]; the recombinant AtGLYR2 prefers NADPH over NADH and converts glyoxylate to glycolate, AtGLYR2 has negligible hydroxypyruvate-dependent activity. Isozyme AtGLYR2 also converts succinic semialdehyde to gamma-hydroxybutyrate, albeit with much lower catalytic efficiency than for glyoxylate [Hoover 2013]; the recombinant AtHPR2 prefers NADPH over NADH but utilizes hydroxypyruvate and glyoxylate similarly [Hoover 2013]; glycolate + NADP+ -> glyoxylate + NADPH + H+ [Cahn 2016]
Substrates and products in Arabidopsis thaliana: glyoxylate + NADPH + H+ => glycolate + NADP+ (preferred substrate) [Hoover 2007]; succinic semialdehyde + NADPH + H+ => 4-hydroxybutyrate + NADP+ [Hoover 2007, Allan 2008]; glyoxylate + NADH => glycolate + NAD+ (NADH much less effective than NADPH) [Simpson 2008]; glyoxylate + NADH + H+ => glycolate + NAD+ (NADH much less effective than NADPH) [Simpson 2008]; glyoxylate + NADPH + H+ => glycolate + NADP+ [Simpson 2008]; glyoxylate + NADPH + H+ => glycolate + NADP+ (glyoxylate reductase 2 has a 350fold higher preference for glyoxylate than for succinic semialdehyde) [Simpson 2008]; glyoxylate reductase 2 is ineffective in catalysing the reverse reaction utilizing either glycolate or 6-phosphogluconate [Simpson 2008]; succinic semialdehyde + NADH + H+ -> 4-hydroxybutyrate + NAD+ (NADH much less effective than NADPH) [Simpson 2008]; succinic semialdehyde + NADPH + H+ <=> 4-hydroxybutyrate + NADP+ [Simpson 2008]; succinic semialdehyde + NADPH + H+ <=> 4-hydroxybutyrate + NADP+ (reverse reaction less efficient than forward reaction) [Simpson 2008]; succinic semialdehyde + NADPH + H+ => 4-hydroxybutyrate + NADP+ (glyoxylate reductase 2 has a 350fold higher preference for glyoxylate than for succinic semialdehyde) [Simpson 2008]; glyoxylate + NADPH + H+ -> glycolate + NADP+ (glyoxylate highly preferred over succinic semialdehyde as substrate) [Allan 2008]; glyoxylate + NADPH + H+ => glycolate + NADP+ (the affinity for glyoxylate is 10fold lower for isoform GLYR2 than that for isoform GLYR1) [Allan 2009]; succinic semialdehyde + NADPH + H+ => 4-hydroxybutyrate + NADP+ (the affinity for succinic semialdehyde is 10fold lower for isoform GLYR2 than that for isoform GLYR1) [Allan 2009]; glycolate + NAD+ <=> glyoxylate + NADH + H+ [Ching 2012]; glycolate + NADP+ <=> glyoxylate + NADPH + H+ [Ching 2012]; glyoxylate + NADPH + H+ <=> glycolate + NADP+ [Hoover 2013]; glyoxylate + NADPH + H+ -> glycolate + NADP+ (the enzyme prefers glyoxylate over succinic semialdehyde, and has a high affinity for their co-substrate NADPH) [Zarei 2017]; succinic semialdehyde + NADPH + H+ -> 4-hydroxybutyrate + NADP+ (the enzyme prefers glyoxylate over succinic semialdehyde, and has a high affinity for their co-substrate NADPH) [Zarei 2017]
Cofactors in Arabidopsis thaliana: NADPH [Hoover 2007, Simpson 2008, Allan 2008, Allan 2009, Ching 2012, Hoover 2013, Cahn 2017]; NADH (much less effective than NADPH) [Simpson 2008]; NADPH (glyoxylate reductase 2 uses either NADPH or NADH as a cofactor, however, much greater activity is found with NADPH) [Simpson 2008]; NAD+ [Ching 2012]; NADH [Ching 2012]; NADP+ [Ching 2012, Hoover 2013]; recombinant AtGLYR1 prefers NADPH over NADH [Hoover 2013]; recombinant AtGLYR2 prefers NADPH over NADH [Hoover 2013]; recombinant HPR3 prefers NADPH over NADH [Hoover 2013]; the recombinant AtHPR2 prefers NADPH over NADH [Hoover 2013]; NADP+ (the wild-type enzyme is specific for NADPH/NADP+) [Cahn 2016]; NADPH (the wild-type enzyme is specific for NADPH/NADP+) [Cahn 2016]; NADPH (the highest catalytic efficiency is observed for NADPH) [Zarei 2017]
Inhibitors (-) in Arabidopsis thaliana: 4-hydroxybutyrate (mixed type inhibition with NADPH; mixed type inhibition with succinic semialdehyde) [Hoover 2007]; glycolate (mixed type inhibition with glyoxylate; uncompetitive with NADPH) [Hoover 2007]; NADP+ (competitive with NADPH; competitive with NADPH when glyoxylate is the fixed substrate; uncompetitive with glyoxylate; uncompetitive with succinic semialdehyde) [Hoover 2007]; NADP+ (competitive) [Simpson 2008]; no inhibition by 4-hydroxybutyrate [Allan 2008]; NADP+ [Allan 2008, Zarei 2017]; NADP+ (NADP+ is a competitive inhibitor with respect to NADPH) [Allan 2009]
Ki in Arabidopsis thaliana: 0.0031 mM for NADP+ (competitive with NADPH) [Hoover 2007]; 0.0095 mM for NADP+ (competitive with NADPH when glyoxylate is the fixed substrate) [Hoover 2007]; 0.125 mM for NADP+ (uncompetitive with succinic semialdehyde) [Hoover 2007]; 0.147 mM for NADP+ (uncompetitive with glyoxylate) [Hoover 2007]; 22.1 mM for glycolate (uncompetitive with NADPH) [Hoover 2007]; 23.7 mM for glycolate (mixed type inhibition with glyoxylate) [Hoover 2007]; 79.9 mM for 4-hydroxybutyrate (mixed type inhibition with NADPH) [Hoover 2007]; 93.5 mM for 4-hydroxybutyrate (mixed type inhibition with succinic semialdehyde) [Hoover 2007]
KM in Arabidopsis thaliana: 0.0045 mM for glyoxylate (recombinant protein from Escherichia coli) [Hoover 2007]; 0.87 mM for Succinic semialdehyde (recombinant protein from Escherichia coli) [Hoover 2007]; 0.0012 mM for NADPH (with succinic semialdehyde as substrate, pH 7.6, 30°C) [Simpson 2008]; 0.0012 mM for NADPH (recombinant enzyme, using succinic semialdehyde as fixed substrate, in 50 mM HEPES (pH 7.6), at 30°C) [Simpson 2008]; 0.0014 mM for NADPH (with glyoxylate as substrate, pH 7.6, 30°C) [Simpson 2008]; 0.0014 mM for NADPH (recombinant enzyme, using glyoxylate as fixed substrate, in 50 mM HEPES (pH 7.6), at 30°C) [Simpson 2008]; 0.034 mM for glyoxylate (with as NADPH as cofactor, pH 7.6, 30°C) [Simpson 2008]; 0.034 mM for glyoxylate (recombinant enzyme, in 50 mM HEPES (pH 7.6), at 30°C) [Simpson 2008]; 8.96 mM for Succinic semialdehyde (with as NADPH as cofactor, pH 7.6, 30°C) [Simpson 2008]; 8.96 mM for Succinic semialdehyde (recombinant enzyme, in 50 mM HEPES (pH 7.6), at 30°C) [Simpson 2008]; Michaelis-Menten kinetics [Hoover 2013]; 0.0009 mM for NADPH (pH 7.8, temperature not specified in the publication, value determined with the use of a microplate reader, recombinant mutant N174A) [Hoover 2013]; 0.0018 mM for NADPH (pH 7.8, temperature not specified in the publication, value determined with the use of a microplate reader, recombinant mutant S121A) [Hoover 2013]; 0.002 mM for NADPH (pH 7.8, temperature not specified in the publication, value determined with the use of a microplate reader, recombinant mutant F231A) [Hoover 2013]; 0.0022 mM for NADPH (pH 7.8, temperature not specified in the publication, value determined with the use of a double beam spectrophotometer) [Hoover 2013]; 0.0027 mM for NADPH (pH 7.8, temperature not specified in the publication, value determined with the use of a microplate reader, recombinant mutant D239A) [Hoover 2013]; 0.0034 mM for NADPH (pH 7.8, temperature not specified in the publication, value determined with the use of a microplate reader, recombinant wild-type enzyme) [Hoover 2013]; 0.0045 mM for glyoxylate (pH 7.8, temperature not specified in the publication, value determined with the use of a double beam spectrophotometer) [Hoover 2013]; 0.016 mM for glyoxylate (pH 7.8, temperature not specified in the publication, recombinant truncated enzyme) [Hoover 2013]; 0.018 mM for glyoxylate (pH 7.8, temperature not specified in the publication, value determined with the use of a microplate reader, recombinant wild-type enzyme) [Hoover 2013]
KM in Arabidopsis thaliana: 0.033 mM for glyoxylate (pH 7.8, temperature not specified in the publication, value determined with the use of a microplate reader, recombinant mutant K170E) [Hoover 2013]; 0.061 mM for glyoxylate (pH 7.8, temperature not specified in the publication, value determined with the use of a microplate reader, recombinant mutant K170R) [Hoover 2013]; 0.0648 mM for NADPH (pH 7.8, temperature not specified in the publication, value determined with the use of a microplate reader, recombinant mutant T95A) [Hoover 2013]; 0.088 mM for glyoxylate (pH 7.8, temperature not specified in the publication, value determined with the use of a microplate reader, recombinant mutant N174A) [Hoover 2013]; 0.181 mM for glyoxylate (pH 7.8, temperature not specified in the publication, value determined with the use of a microplate reader, recombinant mutant S121A) [Hoover 2013]; 3 mM for glyoxylate (pH 7.8, temperature not specified in the publication, value determined with the use of a microplate reader, recombinant mutant D239A) [Hoover 2013]; 4.6 mM for glyoxylate (pH 7.8, temperature not specified in the publication, value determined with the use of a microplate reader, recombinant mutant T95A) [Hoover 2013]; 12.4 mM for glyoxylate (pH 7.8, temperature not specified in the publication, value determined with the use of a microplate reader, recombinant mutant F231A) [Hoover 2013]; Michaelis-Menten kinetics, altered cofactor kinetics of the mutant enzyme R31L/T32K/K35D/C68R compared to the wild-type [Cahn 2016]; 0.0012 mM for NADPH (isoform GLYR2, with succinic semialdehyde as cosubstrate, at pH 7.8 and 25°C) [Zarei 2017]; 0.0014 mM for NADPH (isoform GLYR2, with glyoxylate as cosubstrate, at pH 7.8 and 25°C) [Zarei 2017]; 0.0022 mM for NADPH (isoform GLYR1, with glyoxylate as cosubstrate, at pH 7.8 and 25°C) [Zarei 2017]; 0.0026 mM for NADPH (isoform GLYR1, with succinic semialdehyde as cosubstrate, at pH 7.8 and 25°C) [Zarei 2017]; 0.0193 mM for glyoxylate (isoform GLYR2, at pH 7.8 and 25°C) [Zarei 2017]; 0.0232 mM for glyoxylate (isoform GLYR1, at pH 7.8 and 25°C) [Zarei 2017]; 0.87 mM for Succinic semialdehyde (isoform GLYR1, at pH 7.8 and 25°C) [Zarei 2017]; 8.96 mM for Succinic semialdehyde (isoform GLYR2, at pH 7.8 and 25°C) [Zarei 2017]
kcat in Arabidopsis thaliana: 10.7 s-1 for NADPH (with succinic semialdehyde as substrate, pH 7.6, 30°C) [Simpson 2008]; 10.7 s-1 for NADPH (recombinant enzyme, using succinic semialdehyde as fixed substrate, in 50 mM HEPES (pH 7.6), at 30°C) [Simpson 2008]; 12 s-1 for NADPH (with glyoxylate as substrate, pH 7.6, 30°C) [Simpson 2008]; 12 s-1 for NADPH (recombinant enzyme, using glyoxylate as fixed substrate, in 50 mM HEPES (pH 7.6), at 30°C) [Simpson 2008]; 17 s-1 for Succinic semialdehyde (with as NADPH as cofactor, pH 7.6, 30°C) [Simpson 2008]; 17 s-1 for Succinic semialdehyde (recombinant enzyme, in 50 mM HEPES (pH 7.6), at 30°C) [Simpson 2008]; 22.5 s-1 for glyoxylate (with as NADPH as cofactor, pH 7.6, 30°C) [Simpson 2008]; 22.5 s-1 for glyoxylate (recombinant enzyme, in 50 mM HEPES (pH 7.6), at 30°C) [Simpson 2008]; 0.0052 s-1 for glyoxylate (pH 7.8, temperature not specified in the publication, value determined with the use of a microplate reader, recombinant mutant K170E) [Hoover 2013]; 0.051 s-1 for glyoxylate (pH 7.8, temperature not specified in the publication, value determined with the use of a microplate reader, recombinant mutant K170R) [Hoover 2013]; 6.06 s-1 for glyoxylate (pH 7.8, temperature not specified in the publication, value determined with the use of a microplate reader, recombinant mutant N174A) [Hoover 2013]; 9.09 s-1 for NADPH (pH 7.8, temperature not specified in the publication, value determined with the use of a microplate reader, recombinant mutant N174A) [Hoover 2013]; 9.56 s-1 for NADPH (pH 7.8, temperature not specified in the publication, value determined with the use of a microplate reader, recombinant mutant F231A) [Hoover 2013]; 11 s-1 for glyoxylate (pH 7.8, temperature not specified in the publication, value determined with the use of a microplate reader, recombinant mutant F231A) [Hoover 2013]; 22 s-1 for glyoxylate (pH 7.8, temperature not specified in the publication, value determined with the use of a microplate reader, recombinant mutant D239A) [Hoover 2013]; 25.4 s-1 for NADPH (pH 7.8, temperature not specified in the publication, value determined with the use of a microplate reader, recombinant mutant D239A) [Hoover 2013]; 51.1 s-1 for NADPH (pH 7.8, temperature not specified in the publication, value determined with the use of a microplate reader, recombinant mutant T95A) [Hoover 2013]; 54.6 s-1 for glyoxylate (pH 7.8, temperature not specified in the publication, value determined with the use of a microplate reader, recombinant wild-type enzyme) [Hoover 2013]
kcat in Arabidopsis thaliana: 67.8 s-1 for glyoxylate (pH 7.8, temperature not specified in the publication, value determined with the use of a microplate reader, recombinant mutant T95A) [Hoover 2013]; 84.1 s-1 for NADPH (pH 7.8, temperature not specified in the publication, value determined with the use of a microplate reader, recombinant wild-type enzyme) [Hoover 2013]; 86.4 s-1 for glyoxylate (pH 7.8, temperature not specified in the publication, value determined with the use of a microplate reader, recombinant mutant S121A) [Hoover 2013]; 93.7 s-1 for NADPH (pH 7.8, temperature not specified in the publication, value determined with the use of a microplate reader, recombinant mutant S121A) [Hoover 2013]; 3407 s-1 for glyoxylate (pH 7.8, temperature not specified in the publication, value determined with the use of a microplate reader, recombinant wild-type enzyme) [Hoover 2013]; 8.1 s-1 for NADPH (isoform GLYR1, with succinic semialdehyde as cosubstrate, at pH 7.8 and 25°C) [Zarei 2017]; 9.3 s-1 for NADPH (isoform GLYR1, with glyoxylate as cosubstrate, at pH 7.8 and 25°C) [Zarei 2017]; 10.1 s-1 for Succinic semialdehyde (isoform GLYR1, at pH 7.8 and 25°C) [Zarei 2017]; 10.7 s-1 for NADPH (isoform GLYR2, with succinic semialdehyde as cosubstrate, at pH 7.8 and 25°C) [Zarei 2017]; 12 s-1 for NADPH (isoform GLYR2, with glyoxylate as cosubstrate, at pH 7.8 and 25°C) [Zarei 2017]; 17 s-1 for Succinic semialdehyde (isoform GLYR2, at pH 7.8 and 25°C) [Zarei 2017]; 18.4 s-1 for glyoxylate (isoform GLYR2, at pH 7.8 and 25°C) [Zarei 2017]; 28.4 s-1 for glyoxylate (isoform GLYR1, at pH 7.8 and 25°C) [Zarei 2017]
kcat/KM in Arabidopsis thaliana: 0.19 mM-1 s-1 for glyoxylate (pH 7.8, temperature not specified in the publication, value determined with the use of a microplate reader, recombinant mutant K170E) [Hoover 2013]; 0.86 mM-1 s-1 for glyoxylate (pH 7.8, temperature not specified in the publication, value determined with the use of a microplate reader, recombinant mutant K170R) [Hoover 2013]; 0.87 mM-1 s-1 for glyoxylate (pH 7.8, temperature not specified in the publication, value determined with the use of a microplate reader, recombinant mutant F231A) [Hoover 2013]; 7.45 mM-1 s-1 for glyoxylate (pH 7.8, temperature not specified in the publication, value determined with the use of a microplate reader, recombinant mutant D239A) [Hoover 2013]; 14.6 mM-1 s-1 for glyoxylate (pH 7.8, temperature not specified in the publication, value determined with the use of a microplate reader, recombinant mutant T95A) [Hoover 2013]; 72.8 mM-1 s-1 for glyoxylate (pH 7.8, temperature not specified in the publication, value determined with the use of a microplate reader, recombinant mutant N174A) [Hoover 2013]; 480 mM-1 s-1 for glyoxylate (pH 7.8, temperature not specified in the publication, value determined with the use of a microplate reader, recombinant mutant S121A) [Hoover 2013]; 779 mM-1 s-1 for NADPH (pH 7.8, temperature not specified in the publication, value determined with the use of a microplate reader, recombinant mutant T95A) [Hoover 2013]; 2870 mM-1 s-1 for glyoxylate (pH 7.8, temperature not specified in the publication, recombinant wild-type enzyme, value determined with the use of a double beam spectrophotometer) [Hoover 2013]; 3407 mM-1 s-1 for glyoxylate (pH 7.8, temperature not specified in the publication, value determined with the use of a microplate reader, recombinant wild-type enzyme) [Hoover 2013]; 4340 mM-1 s-1 for NADPH (pH 7.8, temperature not specified in the publication, value determined with the use of a microplate reader, recombinant mutant F231A) [Hoover 2013]; 10400 mM-1 s-1 for NADPH (pH 7.8, temperature not specified in the publication, value determined with the use of a microplate reader, recombinant mutant D239A) [Hoover 2013]; 10900 mM-1 s-1 for NADPH (pH 7.8, temperature not specified in the publication, value determined with the use of a microplate reader, recombinant mutant N174A) [Hoover 2013]; 24450 mM-1 s-1 for NADPH (pH 7.8, temperature not specified in the publication, recombinant wild-type enzyme, value determined with the use of a microplate reader) [Hoover 2013]
kcat/KM in Arabidopsis thaliana: 51700 mM-1 s-1 for NADPH (pH 7.8, temperature not specified in the publication, value determined with the use of a microplate reader, recombinant mutant S121A) [Hoover 2013]; 1.9 mM-1 s-1 for Succinic semialdehyde (isoform GLYR2, at pH 7.8 and 25°C) [Zarei 2017]; 11.6 mM-1 s-1 for Succinic semialdehyde (isoform GLYR1, at pH 7.8 and 25°C) [Zarei 2017]; 660 mM-1 s-1 for NADPH (isoform GLYR2, with glyoxylate as cosubstrate, at pH 7.8 and 25°C) [Zarei 2017]; 906 mM-1 s-1 for glyoxylate (isoform GLYR2, at pH 7.8 and 25°C) [Zarei 2017]; 1259 mM-1 s-1 for glyoxylate (isoform GLYR1, at pH 7.8 and 25°C) [Zarei 2017]; 2870 mM-1 s-1 for NADPH (isoform GLYR1, with glyoxylate as cosubstrate, at pH 7.8 and 25°C) [Zarei 2017]; 3500 mM-1 s-1 for NADPH (isoform GLYR1, with succinic semialdehyde as cosubstrate, at pH 7.8 and 25°C) [Zarei 2017]; 9180 mM-1 s-1 for NADPH (isoform GLYR2, with succinic semialdehyde as cosubstrate, at pH 7.8 and 25°C) [Zarei 2017]
Function in Arabidopsis thaliana: due to the glutamate at the -1 position, GLYR1 C-terminal tripeptide, -SRE, does not function as a type 1 peroxisomal targeting signal, PTS1. GLYR1 is not relocalized from the cytosol to peroxisomes in response to abiotic stress [Ching 2012]; physiological function GLYR1 scavenges succinic semialdehyde and glyoxylate that escape from mitochondria and peroxisomes, respectively [Ching 2012]; evolution (the enzyme belongs to the beta-HAD (beta-hydroxyacid dehydrogenase) protein family) [Hoover 2013]; evolution (the enzyme belongs to the beta-HAD (beta-hydroxyacid dehydrogenase) protein family. AtHPR2 and AtHPR3 are 45% identical to each other at the amino acid level, but only 19-25% identical to AtHPR1, the NADH-dependent form, and 8-9% identical to the AtGLYRs. None of the AtHPRs contains the active-site residues conserved in AtGLYR1 and AtGLYR2, indicating that the sites responsible for reducing glyoxylate differ greatly between the AtGLYRs and AtHPRs) [Hoover 2013]; evolution (the primary sequence of cytosolic AtGLYR1 reveals several sequence elements that are consistent with the beta-HAD (beta-hydroxyacid dehydrogenase) protein family, sequence alignment of AtGLYR1 and beta-HAD family members, overview. AtHPR2 and AtHPR3 are 45% identical to each other at the amino acid level, but only 19-25% identical to AtHPR1, the NADH-dependent form, and 8-9% identical to the AtGLYRs. None of the AtHPRs contains the active-site residues conserved in AtGLYR1 and AtGLYR2, indicating that the sites responsible for reducing glyoxylate differ greatly between the AtGLYRs and AtHPRs) [Hoover 2013]; evolution (the primary sequence of plastidial AtGLYR2 reveals several sequence elements that are consistent with the beta-HAD (beta-hydroxyacid dehydrogenase) protein family, sequence alignment of AtGLYR2 and beta-HAD family members, overview. AtHPR2 and AtHPR3 are 45% identical to each other at the amino acid level, but only 19-25% identical to AtHPR1, the NADH-dependent form, and 8-9% identical to the AtGLYRs. None of the AtHPRs contains the active-site residues conserved in AtGLYR1 and AtGLYR2, indicating that the sites responsible for reducing glyoxylate differ greatly between the AtGLYRs and AtHPRs) [Hoover 2013]; identification of catalytically important amino acid residues for enzymatic reduction of glyoxylate in plants by bifunctional enzyme glyoxylate/succinic semialdehyde reductase 1, that converts both glyoxylate and succinic semialdehyde into their corresponding hydroxyacid equivalents. Residue Lys170 is essential for catalysis, Phe231, Asp239, Ser121 and Thr95 are more important in substrate binding than in catalysis, and Asn174 is more important in catalysis. Residues Thr95, Phe231 and Asp239 serve a more important role in substrate orientation and docking than in catalysis [Hoover 2013]
Function in Arabidopsis thaliana: evolution (the enzyme belongs to the group of enzymes with the most common NAD(P)-binding fold, the Rossmann fold, as well as other, less common cofactor binding folds (TIM barrel and dihydroquinoate synthase-like folds)) [Cahn 2016]
Localisation in Arabidopsis thaliana: cytosol [Simpson 2008, Hoover 2013]; plastid (stroma) [Simpson 2008]; plastid (glyoxylate reductase 2 is localized within the plastid, presumably in the stroma) [Simpson 2008]; chloroplast (GR2) [Allan 2008]; cytosol (GR1) [Allan 2008]; cytosol (isoform GLYR1) [Allan 2009, Zarei 2017]; plastid (isoform GLYR2) [Allan 2009, Zarei 2017]; cytosol GLYR1 is exclusively located in the cytosol [Ching 2012]; GLYR1 is not relocalized from the cytosol to peroxisomes in response to abiotic stress [Ching 2012]; chloroplast [Hoover 2013]; mitochondrion (isoform GLYR2) [Zarei 2017]
Source tissue in Arabidopsis thaliana: leaf [Simpson 2008, Allan 2008, Ching 2012, Zarei 2017]; cell suspension culture [Ching 2012]; seedling [Ching 2012]
Variants in Arabidopsis thaliana: DELTA1-43 (in contrast to the full length sequence yields a soluble protein when expressed in Escherichia coli) [Simpson 2008]; DELTA2-45 (localizes in the cytosol instead of plastids) [Simpson 2008]; D239A (site-directed mutagenesis) [Hoover 2013]; F231A (site-directed mutagenesis) [Hoover 2013]; K170A (site-directed mutagenesis, catalytically inactive mutant) [Hoover 2013]; K170E (site-directed mutagenesis, the mutant shows highly reduced kcat for glyoxylate compared to the wild-type) [Hoover 2013]; K170H (site-directed mutagenesis, the mutant shows highly reduced kcat for glyoxylate compared to the wild-type) [Hoover 2013]; K170R (site-directed mutagenesis, the mutant shows highly reduced kcat for glyoxylate compared to the wild-type) [Hoover 2013]; N174A (site-directed mutagenesis) [Hoover 2013]; S121A (site-directed mutagenesis) [Hoover 2013]; T95A (site-directed mutagenesis) [Hoover 2013]; invertion of the cofactor specificity of the NADP+-dependent enzyme glyoxylate reductase by a structure-guided, semirational strategy, overview. The heuristic-based approach leverages the diversity and sensitivity of catalytically productive cofactor binding geometries to limit the problem to an experimentally tractable scale. Experimental validation of the CSR-SALAD method for switching cofactor preference to NAD while retaining catalytic activity [Cahn 2016]; R31L/T32K/K35D/C68R (site-directed mutagenesis of Rosmann fold (c.2.1.6) residues leading to a switch of cofactor preference of the enzyme from NADP(H) to NAD(H), altered cofactor kinetics of the mutant enzyme R31L/T32K/ K35D/C68R compared to the wild-type, overview) [Cahn 2016]
Subunits in Arabidopsis thaliana: x * 35900, truncated enzyme from Escherichia coli including His-tag [Simpson 2008]; x * 36287, calculated from the deduced amino acid sequence [Simpson 2008]; domain I, with the dinucleotide binding region, comprises residues 1-165 in the N-terminus. This typical Rossmann fold domain contains two alpha/beta units: a six-stranded parallel beta-sheet (beta1-beta6a) covered by four helices (alpha1-alpha5) and followed by a mixed three-stranded beta-sheet (beta6b-beta8) covered by two helices (alpha6 and alpha7). Domain II (residues 195-287) consists of only helices (alpha8-alpha13) from the C-terminal segment of the protein. The two domains are connected by a long alpha-helix, alpha8 (residues 166-194). Enzyme domain structure analysis, overview [Hoover 2013]; x * 30700, isoform GLYR1, calculated from amino acid sequence [Zarei 2017]; x * 33200, isoform GLYR2, calculated from amino acid sequence [Zarei 2017]
Molecular weight in Arabidopsis thaliana: 35900 Da (x * 35900, truncated enzyme from Escherichia coli including His-tag) [Simpson 2008]; 36000 Da (SDS-PAGE) [Simpson 2008]; 36200 Da (calculated from amino acid sequence) [Simpson 2008]; 36287 Da (x * 36287, calculated from the deduced amino acid sequence) [Simpson 2008]
pH optimum in Arabidopsis thaliana: 6.8-7.8 [Simpson 2008]; 6.8-7.8 (with glyoxylate and NADPH) [Simpson 2008]; 7.8 (assay at) [Hoover 2013, Cahn 2016]
pH range in Arabidopsis thaliana: 5.5-9 (approximately 10% of activity at pH 5.5 and 9) [Simpson 2008]
Temperature optimum in Arabidopsis thaliana: 24 °C (assay at) [Cahn 2016]
pI in Arabidopsis thaliana: 8.5 (calculated from amino acid sequence) [Simpson 2008]; 8.54 (calculated from the deduced amino acid sequence) [Simpson 2008]
Storage in Arabidopsis thaliana: -80°C, concentrated enzyme, can be stored for month [Simpson 2008]; -80°C, concentrated protein eluate from the affinity column, for months, enzyme activity is reasonably stable [Simpson 2008]; 4°C, concentrated protein eluate from the affinity column, for hours, enzyme activity is reasonably stable [Simpson 2008]; 4°C, diluted enzyme, storage during assays, activity starts to decrease within 30 min [Simpson 2008]
Crystal structure in Arabidopsis thaliana: purified apo-enzyme, sitting drop vapor diffusion method, mixing of 0.002 ml of protein solution with 0.002 ml of reservoir solution containing 0.2 M calcium acetate hydrate, 20% PEG 3350, pH 6.5, 20°C, 6 weeks, X-ray diffraction structure determination and analysis at 2.1 A resolution, molecular replacement using a previously unrecognized member of the beta-HAD family, cytokine-like nuclear factor, structure [Hoover 2013]
Cloning in Arabidopsis thaliana: expressed in Escherichia coli [Hoover 2007]; expressed as GFP-fusion protein in tobacco BY-2 cells [Simpson 2008]; expressed as His-tag fusion protein in E. coli BL-21(DE3) Rosetta (pLysS), full-length and truncated GR2 sequences introduced into Escherichia coli, only the recombinant truncated GR2 is soluble, expression markedly improved by co-expression of the GroES/GroEL chaperone [Simpson 2008]; expressed in Escherichia coli BL-21(DE3) Rosetta (pLysS) cells and in Nicotiana tabacum BY-2 cells [Simpson 2008]; exclusive localization in the cytosol of transgenic Arabidopsis plants co-expressing GFP-GLYR1 and and Cherry-PTS1, a fusion protein consisting of the Cherry fluorescent protein linked to the PTS1 of the peroxisomal enzyme hydroxypyruvate reductase. Expression of N-terminal GFP-tagged or Myc-tagged GLYR1 in tobacco BY-2 cell cytosol. GFP- or Myc-tagged GLYR1 is competent, at least partially, for import into peroxisomes, since replacement of the C-terminal glutamate in GLYR1 with leucine, which yields a canonical PTS1 (i.e., a C-terminal small-basic-hydrophobic tripeptide motif), results in the modified fusion protein (GFPGLYR1-E to L and Myc-GLYR1-E to L) being dual localized to the cytosol and peroxisomes in BY-2 cells [Ching 2012]; gene GLYR1, sequence comparisons of GLYR genes and HPR genes [Hoover 2013]; gene GLYR1, sequence comparisons of GLYR genes and HPR genes, recombinant expression of His6-tagged wild-type and mutant enzymes in Escherichia coli strain BL21 pLysS [Hoover 2013]; gene GLYR2, sequence comparisons of GLYR genes and HPR genes, recombinant expression of a His6-tagged truncated AtGLYR2 cDNA sequence, lacking the N-terminal 58 amino acids, in Escherichia coli strain BL21 pLysS [Hoover 2013]; expressed in Escherichia coli BL21(DE3) cells [Cahn 2017, Zarei 2017]
Purification in Arabidopsis thaliana: recombinant protein from Escherichia coli [Hoover 2007]; nickel affinity column chromatography [Simpson 2008, Zarei 2017]; recombinant truncated protein using His-tag [Simpson 2008]; recombinant His6-tagged truncated mutant enzyme from Escherichia coli strain BL21 pLysS by precipitation with 10% PEG 8000, and nickel affinity chromatography [Hoover 2013]; recombinant His6-tagged wild-type and mutant enzymes from Escherichia coli strain BL21 pLysS by precipitation with 10% PEG 8000, and nickel affinity chromatography [Hoover 2013]; Ni-NTA Sepharose column chromatography [Cahn 2017]
Names used in Arabidopsis thaliana: AtGR1 [Hoover 2007, Simpson 2008, Allan 2008]; enzyme also displays 4-hydroxybutyrate dehydrogenase (EC1.1.1.61) activity but with less efficiency [Hoover 2007, Simpson 2008]; AtGR2 [Simpson 2008, Allan 2008]; glyoxylate reductase 1 [Simpson 2008]; glyoxylate reductase 2 [Simpson 2008]; GR2 [Simpson 2008, Allan 2008]; GR1 [Allan 2008]; GLYR1 (isoform) [Allan 2009, Zarei 2017]; GLYR2 (isoform) [Allan 2009, Zarei 2017]; glyoxylate reductase isoform 1 [Ching 2012]; GLYR1 [Ching 2012, Hoover 2013, Cahn 2016]; At3g25530 [Hoover 2013]; AtGLYR1 [Hoover 2013]; AtGLYR2 [Hoover 2013]; glycerate dehydrogenase [Hoover 2013]; GLYR2 [Hoover 2013]; HPR2 [Hoover 2013]; HPR3 [Hoover 2013]; cf. EC 1.1.1.26 [Hoover 2013]; glyoxylate reductase [Cahn 2016]; glyoxylate/succinic semialdehyde reductase [Zarei 2017]

References:
[Hoover 2007] Hoover, G.J.; Prentice, G.A.; Merrill, A.R.; Shelp, B.J. Kinetic mechanism of a recombinant Arabidopsis glyoxylate reductase: studies of initial velocity, dead-end inhibition and product inhibition (2007), Can. J. Bot., 85, 896-902.
[Simpson 2008] Simpson, J.P.; Di Leo, R.; Dhanoa, P.K.; Allan, W.L.; Makhmoudova, A.; Clark, S.M.; Hoover, G.J.; Mullen, R.T.; Shelp, B.J. Identification and characterization of a plastid-localized Arabidopsis glyoxylate reductase isoform: comparison with a cytosolic isoform and implications for cellular redox homeostasis and aldehyde detoxification (2008), J. Exp. Bot., 59, 2545-2554.
[Allan 2008] Allan, W.L.; Simpson, J.P.; Clark, S.M.; Shelp, B.J. Gamma-hydroxybutyrate accumulation in Arabidopsis and tobacco plants is a general response to abiotic stress: putative regulation by redox balance and glyoxylate reductase isoforms (2008), J. Exp. Bot., 59, 2555-2564.
[Allan 2009] Allan, W.L.; Clark, S.M.; Hoover, G.J.; Shelp, B.J. Role of plant glyoxylate reductases during stress: a hypothesis (2009), Biochem. J., 423, 15-22.
[Ching 2012] Ching, S.L.; Gidda, S.K.; Rochon, A.; van Cauwenberghe, O.R.; Shelp, B.J.; Mullen, R.T. Glyoxylate reductase isoform 1 is localized in the cytosol and not peroxisomes in plant cells (2012), J. Integr. Plant Biol., 54, 152-168.
[Hoover 2013] Hoover, G.J.; Jorgensen, R.; Rochon, A.; Bajwa, V.S.; Merrill, A.R.; Shelp, B.J. Identification of catalytically important amino acid residues for enzymatic reduction of glyoxylate in plants (2013), Biochim. Biophys. Acta, 1834, 2663-2671.
[Cahn 2016] Cahn, J.K.; Werlang, C.A.; Baumschlager, A.; Brinkmann-Chen, S.; Mayo, S.L.; Arnold, F.H. A general tool for engineering the NAD/NADP cofactor preference of oxidoreductases (2016), ACS Synth. Biol., 6, 326-333.
[Cahn 2017] Cahn, J.K.; Werlang, C.A.; Baumschlager, A.; Brinkmann-Chen, S.; Mayo, S.L.; Arnold, F.H. A general tool for engineering the NAD/NADP cofactor preference of oxidoreductases (2017), ACS Synth. Biol., 6, 326-333 .
[Zarei 2017] Zarei, A.; Brikis, C.J.; Bajwa, V.S.; Chiu, G.Z.; Simpson, J.P.; DeEll, J.R.; Bozzo, G.G.; Shelp, B.J. Plant glyoxylate/succinic semialdehyde reductases comparative biochemical properties, function during chilling stress, and subcellular localization (2017), Front. Plant Sci., 8, 1399 .